Sema5b (MGI:MGI:107555)
GO-CAM causal activity model. Organism: Mus musculus.

Annotated activities:
- Sema5b acts causally upstream of or within axon extension (occurs in type 3 cone bipolar cell (sensu Mus)) [genetic interaction: PMID 21835343]
- Sema5b acts causally upstream of or within neuron projection extension (occurs in retina) [direct assay: PMID 21835343]
- Sema5b acts causally upstream of or within neuron projection guidance (occurs in retina) [mutant phenotype: PMID 21835343]
- Sema5b acts causally upstream of or within detection of light stimulus involved in visual perception (occurs in retina) [genetic interaction: PMID 21835343]